Compound: Butylbenzyl phthalate
KEGG compound C14211
Also called: Butyl phenylmethyl 1,2-benzenedicarboxylate

[Properties]
- Formula: C19H20O4
- Exact mass: 312.1362
- Mol weight: 312.36

[Classification]
- Endocrine disrupting compounds > Plasticizers and plastics > Phthalates

[Cross-references]
- CAS: 85-68-7
- PubChem: 7847021
- KNApSAcK: C00040340
- PDB-CCD: 27G[PDBj]
- NIKKAJI: J45.539C
